Complex: BCOR complex
Species: Homo sapiens
Database: CORUM
Description: Ubiquitin E3 ligases covalently attach ubiquitin to a lysine residue on a target protein. Polyubiquitination marks proteins for degradation by the proteasome. The BCOR complex contains E3 ligase activity for histone H2A. Monoubiquitylated H2A is present together with the BCOR complex at BCL6 target genes in B cells. This strongly suggests a role of BCOR as regulator of BCL6, a sequence-specific transcriptional repressor, that probably plays an important role in lymphomagenesis.
Synonyms: Ubiquitin E3 ligase
Functions: nucleus; DNA-templated transcription; ubiquitin-dependent protein catabolic process; protein ubiquitination; histone demethylase activity
Purification: coimmunoprecipitation
Reference: PMID 16943429

Subunits (8):
- BCOR (BCL6 corepressor): BCL-6 corepressor
- RYBP (RING1 and YY1 binding protein): RING1 and YY1-binding protein
- PCGF1 (polycomb group ring finger 1): Polycomb group RING finger protein 1
- HSPA8 (heat shock protein family A (Hsp70) member 8): Heat shock cognate 71 kDa protein
- RING1 (ring finger protein 1): E3 ubiquitin-protein ligase RING1
- SKP1 (S-phase kinase associated protein 1): S-phase kinase-associated protein 1
- RNF2 (ring finger protein 2): E3 ubiquitin-protein ligase RING2
- KDM2B (lysine demethylase 2B): Lysine-specific demethylase 2B
